MECR, mitochondrial trans-2-enoyl-CoA reductase (Macaca mulatta)
============================================================

Lipid-related gene in the LIPID MAPS Proteome Database (LMP014361). Gene ID 717425. UniProt F6RDJ9.

Map Location: chromosome:1
KEGG pathways: Fatty acid biosynthesis, elongation, mitochondria; Fatty acid elongation; Fatty acid metabolism; Metabolic pathways
GO function: trans-2-enoyl-CoA reductase (NADPH) activity (IEA); zinc ion binding (IEA)
GO process: fatty acid metabolic process (IEA)
GO component: mitochondrion (IEA)
Domains: Alcohol dehydrogenase GroES-like; Alcohol dehydrogenase superfamily, zinc-type; Alcohol dehydrogenase, C-terminal; GroES (chaperonin 10)-like; NAD(P)-binding domain